Possible Homo sapiens genes, matched automatically to the figure's text: BCL10, FAS, FADD, BAX
Possible Mus musculus genes, matched automatically to the figure's text: H20, mn, ba, Fas, Fadd, Bax

Caption: Cell swelling and p38 MAPK signaling. (a) Photosensitizer activity in the plasma membrane increases the permeability of the membrane, which causes the intake of calcium ions by the cell. The excess intake of the calcium ion causes the cytoplasmic content to be in the hypertonic state, which induces the absorption of water into the cell, thus leading to swelling of the cell and rupture of the cell. (b) p38 MAPK signaling initiates with activation of Fas receptor and formation of death-inducing signaling complex (DISC) complex. p38 MAPK induces the phosphorylation of Bcl-2 and BCL-xl, which are linked to the inhibition of apoptosis, and it has been found that p38 MAPK also increases the BAX expression. Deactivation of Bcl-2 and Bcl-xl and enhancement of the expression in BAX change the permeability of the mitochondrial outer membrane, which leads to activation of caspase-9 and apoptosis via the intrinsic pathway.
Paper: Singlet Oxygen, Photodynamic Therapy, and Mechanisms of Cancer Cell Death. Prabal Singh Maharjan, et al. J Oncol. 2022;2022:7211485. PMC9252714, F9
Pathway figure: Singlet Oxygen, Photodynamic Therapy, and Mechanisms of Cancer Cell Death
